RO60: pathway-derived functional interactions
Reactome functional interaction network. Organism: Homo sapiens.

- RO60 is acted on by [expression control] FOXA1.